# dpr14
Organism: Drosophila melanogaster

Ligands in cell-cell communication lists:
DIP-epsilon: listed by FlyPhoneDB2; other; high rank; annotation
DIP-zeta: listed by FlyPhoneDB2; other; high rank; annotation